Organism: Arabidopsis thaliana
Source: PlantGSEA

Genes (16):
- AACT1 (anthocyanin 5-aromatic acyltransferase 1)
- ACAT2 (acetoacetyl-CoA thiolase 2)
- AIM1 (Enoyl-CoA hydratase/isomerase family)
- AT4G16800 (ATP-dependent caseinolytic (Clp) protease/crotonase family protein)
- AT5G09300 (thiamine diphosphate-binding fold (THDP-binding) superfamily protein)
- ATBCAT-5 (branched-chain amino acid aminotransferase 5 / branched-chain amino acid transaminase 5 (BCAT5))
- BCAT-1 (branched-chain amino acid transaminase 1)
- BCAT-2 (branched-chain amino acid transaminase 2)
- BCAT3 (branched-chain aminotransferase 3)
- BCAT7 (D-aminoacid aminotransferase-like PLP-dependent enzymes superfamily protein)
- BCE2 (2-oxoacid dehydrogenases acyltransferase family protein)
- DIN4 (Transketolase family protein)
- ECHIA (enoyl-CoA hydratase/isomerase A)
- MFP2 (multifunctional protein 2)
- mtLPD2 (lipoamide dehydrogenase 2)
- PAS2 (Protein-tyrosine phosphatase-like, PTPLA)

Gene set: ISOLEUCINE_DEGRADATION_I
isoleucine degradation I
Collection: other
